Category: EDN
Organism: Homo sapiens
Source: CellChatDB complex, pathway

Members (5):
- EDN1, EDN2, EDN3, EDNRA, EDNRB